STIM1: pathway-derived functional interactions
Reactome functional interaction network. Organism: Homo sapiens.

- STIM1 acts on [activation, same complex, shared input] ORAI1.
- STIM1 is acted on by [catalysis] ITPR1, ITPR2, ITPR3.
- STIM1 is functionally linked, without direction, to [same complex, shared input] TRPC1.